MNXR199742: reaction in the MetaNetX namespace

Reaction: S-adenosyl-L-homocysteine (MNXM1102167) + CO2 (MNXM13) + curacin intermediate-[CurJ polyketide synthase] (MNXM1562684) + a holo acp domain within [CurI polyketide synthase] (MNXM1562831) + NADP(+) (MNXM5) + CoA (MNXM727276) + 2 H2O (WATER) = malonyl-CoA (MNXM1106093) + S-adenosyl-L-methionine (MNXM1363767) + curacin intermediate-[CurI polyketide synthase] (MNXM1562683) + a holo acp domain within [CurJ polyketide synthase] (MNXM1562832) + H(+) (MNXM1) + NADPH (MNXM738702)
Mass and charge balanced.

The same reaction in each source database:
- MetaCyc RXN-23050: curacin intermediate-[CurI polyketide synthase] + a holo acp domain within [CurJ polyketide synthase] + malonyl-CoA + S-adenosyl-L-methionine + NADPH + H+ => curacin intermediate-[CurJ polyketide synthase] + a holo acp domain within [CurI polyketide synthase] + CO2 + coenzyme A + S-adenosyl-L-homocysteine + NADP+ + 2 H2O
